MNXR182596: NTPase

Reaction: H(+) + dGDP + phosphate = ATP + H2O
Mass and charge balanced.
Compounds:
- H(+) (MNXM1; mnx:PROTON), H, charge 1, SMILES [H+]
- dGDP (MNXM436; chebi:58595), C10H12N5O10P2, charge -3, SMILES NC1=NC2=C(N=CN2[C@H]2C[C@H](O)[C@@H](COP(=O)([O-])OP(=O)([O-])[O-])O2)C(=O)N1
- phosphate (MNXM9; chebi:43474), HO4P, charge -2, SMILES [H]OP(=O)([O-])[O-]
- ATP (MNXM3; chebi:30616), C10H12N5O13P3, charge -4, SMILES NC1=NC=NC2=C1N=CN2[C@@H]1O[C@H](COP(=O)([O-])OP(=O)([O-])OP(=O)([O-])[O-])[C@@H](O)[C@H]1O
- H2O (WATER; mnx:WATER), H2O, charge 0, SMILES [H]O[H]
EC numbers: 3.6.1.15 (nucleoside-triphosphate phosphatase)

The same reaction in each source database:
- ModelSEED rxn38903 (NTPase; NUCLEOSIDE-TRIPHOSPHATASE-RXN.c.chlamyexp.ATP_DGDP; Nucleoside 5-triphosphatase; Nucleoside triphosphate hydrolase; Nucleoside triphosphate phosphohydrolase; Nucleoside-5-triphosphate phosphohydrolase; Nucleoside-triphosphatase): H2O + ATP = Phosphate + H+ + dGDP
